FAAP100
Organism: Homo sapiens
Identifier: Q0VG06
Protein name: Fanconi anemia core complex-associated protein 100

Regulation collected from pathway and interaction resources:
1. FANCA (Fanconi anemia group A protein) activates FAAP100 [HINT, IntAct, SPIKE, Wang; PMID 17396147, 33686268, 35271311]
2. FANCB (Fanconi anemia group B protein) activates FAAP100 [HINT, HPRD, SPIKE, Wang; PMID 17396147, 33686268]
3. FANCL (E3 ubiquitin-protein ligase FANCL) activates FAAP100 [HINT, HPRD, Wang; PMID 17396147, 33686268]
4. FANCM (Fanconi anemia group M protein) activates FAAP100 [SPIKE, Wang; PMID 18285517, 20347428]
5. FANCE (Fanconi anemia group E protein) activates FAAP100 [HINT, Wang; PMID 33686268]
6. Signalling regulators without a cited paper, each activates FAAP100: ATR, CHEK1, FAAP24, FANCD2, FANCI [Wang]
7. Binding partners, no direction known: FANCA+FANCB+FANCC+FANCE+FANCF+FANCG+FANCL+FANCM [SPIKE; PMID 21331524]

Intercellular roles and location: intracellular